SynGO synapse annotation of Efnb1
GO-CAM causal activity model. Organism: Rattus norvegicus.
Rationale: Fig 1 shows that knock-down of ephrin-B1 in cultured cortical neurons reduced ephB2-dependent syn-GFP (synaptophysin-GFP) accumulation on co-cultured HEK293 cells expressing EphB2. This supports a pre- and trans-synaptic role for ephrin-B1 in synapse assembly. Fig 4 shows that knock-down of ephrin-B1 in cultured DIV21-23 cortical neurons results in reduced number of presynaptic puncta (syn-GFP), and of colocalized pre- and postsynaptic puncta.. Experimental description: Primary dissociated cortical neurons were prepared from embryonic day 17 (E17) to E18 rats
Gene products: Efnb1

Annotated activities:
1. activity of Efnb1 [PMID 19915143]
   part of: presynapse assembly (occurs in glutamatergic synapse (part of neocortex)) [PMID 19915143]